Reaction: 2-trans,6-cis-tridecadienoyl-CoA + H2O2 = 6-cis-tridecenoyl-CoA + O2
Mass and charge balanced.
Compounds:
- 2-trans,6-cis-tridecadienoyl-CoA (MNXM147859; metacycM:CPD-15666), C34H52N7O17P3S, charge -4, SMILES CCCCCC/C=C\CC/C=C/C(=O)SCCNC(=O)CCNC(=O)[C@H](O)C(C)(C)COP(=O)([O-])OP(=O)([O-])OC[C@H]1O[C@@H](N2C=NC3=C2N=CN=C3N)[C@H](O)[C@@H]1OP(=O)([O-])[O-]
- H2O2 (MNXM732620; chebi:16240), H2O2, charge 0, SMILES [H]OO[H]
- 6-cis-tridecenoyl-CoA (MNXM147861; metacycM:CPD-15637), C34H54N7O17P3S, charge -4, SMILES CCCCCC/C=C\CCCCC(=O)SCCNC(=O)CCNC(=O)[C@H](O)C(C)(C)COP(=O)([O-])OP(=O)([O-])OC[C@H]1O[C@@H](N2C=NC3=C2N=CN=C3N)[C@H](O)[C@@H]1OP(=O)([O-])[O-]
- O2 (MNXM735438; chebi:15379), O2, charge 0, SMILES O=O

The same reaction in each source database:
- MetaCyc: 6-cis-tridecenoyl-CoA + dioxygen => 2-trans,6-cis-tridecadienoyl-CoA + hydrogen peroxide
- ModelSEED: O2 + 6-cis-tridecenoyl-CoA = H2O2 + 2-trans,6-cis-tridecadienoyl-CoA

Names: acyl-CoA oxidase
EC numbers: 1.3.3.6 (acyl-CoA oxidase)
Source identifiers: MetaCyc RXN-14771, ModelSEED rxn48534
MetaNetX MNXR118909
